Type: synthetic organic

Targets:
1. Guanylyl cyclase, α1β1 [GUCY1A1|GUCY1B1] (activator, activation, selective; human; PMID 9003762, 9742221, 7527671)
2. Guanylyl cyclase, α2β1 [GUCY1A2|GUCY1B1] (activator, activation, selective; human; PMID 9742221, 7527671)

Ligand: YC-1